Organism: Escherichia coli K-12 MG1655
Location: Cell inner membrane; Multi-pass membrane protein
General function: Involved in nucleobase transmembrane transporter activity
Specific function: Required for cytosine transport into the cell

## Metabolites
Cytosine; Hydrogen ion

## Gene Ontology
Component: cell part; membrane
Function: nucleobase transmembrane transporter activity; nucleobase, nucleoside, nucleotide and nucleic acid transmembrane transporter activity; substrate-specific transmembrane transporter activity; transmembrane transporter activity; transporter activity
Process: establishment of localization; nucleobase, nucleoside, nucleotide and nucleic acid transport; transmembrane transport; transport

## References
PMID 9278503, PMID 15919996, PMID 1640834, PMID 16738553

Protein: Cytosine permease (codB, b0336, UniProt P0AA82)